Ortholog: transmembrane 4 L6 family member 18
KEGG ortholog K24921
Symbol: TM4SF18

Functional classification
* KEGG Orthology (KO) > Not Included in Pathway or Brite > Unclassified: signaling and cellular processes > Signaling proteins

Genes in model organisms
* Homo sapiens (human): TM4SF18

Cross-references
* TC: 8.A.75.1.2

References
* Singhal M et al. TM4SF18 is aberrantly expressed in pancreatic cancer and regulates cell growth. PLoS One 14:e0211711 (2019) PMID:30897168
